Vorinostat (part 8 of 10)
Homo sapiens, Comparative Toxicogenomics Database, MeSH D000077337

- [NOG protein co-treated with Vorinostat co-treated with dorsomorphin co-treated with 4-(5-benzo(1,3)dioxol-5-yl-4-pyridin-2-yl-1H-imidazol-2-yl)benzamide] results in increased expression of SLC5A12 mRNA (PMID 27188386)
- [NOG protein co-treated with Vorinostat co-treated with dorsomorphin co-treated with 4-(5-benzo(1,3)dioxol-5-yl-4-pyridin-2-yl-1H-imidazol-2-yl)benzamide] results in increased expression of SLC6A15 mRNA (PMID 27188386)
- [NOG protein co-treated with Vorinostat co-treated with dorsomorphin co-treated with 4-(5-benzo(1,3)dioxol-5-yl-4-pyridin-2-yl-1H-imidazol-2-yl)benzamide] results in increased expression of SLC7A11 mRNA (PMID 27188386)
- [NOG protein co-treated with Vorinostat co-treated with dorsomorphin co-treated with 4-(5-benzo(1,3)dioxol-5-yl-4-pyridin-2-yl-1H-imidazol-2-yl)benzamide] results in increased expression of SLC7A6 mRNA (PMID 27188386)
- [NOG protein co-treated with Vorinostat co-treated with dorsomorphin co-treated with 4-(5-benzo(1,3)dioxol-5-yl-4-pyridin-2-yl-1H-imidazol-2-yl)benzamide] results in increased expression of SLCO4C1 mRNA (PMID 27188386)
- [NOG protein co-treated with Vorinostat co-treated with dorsomorphin co-treated with 4-(5-benzo(1,3)dioxol-5-yl-4-pyridin-2-yl-1H-imidazol-2-yl)benzamide] results in increased expression of SLCO6A1 mRNA (PMID 27188386)
- [NOG protein co-treated with Vorinostat co-treated with dorsomorphin co-treated with 4-(5-benzo(1,3)dioxol-5-yl-4-pyridin-2-yl-1H-imidazol-2-yl)benzamide] results in increased expression of SLFN12 mRNA (PMID 27188386)
- [NOG protein co-treated with Vorinostat co-treated with dorsomorphin co-treated with 4-(5-benzo(1,3)dioxol-5-yl-4-pyridin-2-yl-1H-imidazol-2-yl)benzamide] results in increased expression of SLIT1 mRNA (PMID 27188386)
- [NOG protein co-treated with Vorinostat co-treated with dorsomorphin co-treated with 4-(5-benzo(1,3)dioxol-5-yl-4-pyridin-2-yl-1H-imidazol-2-yl)benzamide] results in increased expression of SLIT2 mRNA (PMID 27188386)
- [NOG protein co-treated with Vorinostat co-treated with dorsomorphin co-treated with 4-(5-benzo(1,3)dioxol-5-yl-4-pyridin-2-yl-1H-imidazol-2-yl)benzamide] results in increased expression of SLIT3 mRNA (PMID 27188386)
- [NOG protein co-treated with Vorinostat co-treated with dorsomorphin co-treated with 4-(5-benzo(1,3)dioxol-5-yl-4-pyridin-2-yl-1H-imidazol-2-yl)benzamide] results in increased expression of SLITRK6 mRNA (PMID 27188386)
- [NOG protein co-treated with Vorinostat co-treated with dorsomorphin co-treated with 4-(5-benzo(1,3)dioxol-5-yl-4-pyridin-2-yl-1H-imidazol-2-yl)benzamide] results in increased expression of SNAI2 mRNA (PMID 27188386)
- [NOG protein co-treated with Vorinostat co-treated with dorsomorphin co-treated with 4-(5-benzo(1,3)dioxol-5-yl-4-pyridin-2-yl-1H-imidazol-2-yl)benzamide] results in increased expression of SNAP25 mRNA (PMID 27188386)
- [NOG protein co-treated with Vorinostat co-treated with dorsomorphin co-treated with 4-(5-benzo(1,3)dioxol-5-yl-4-pyridin-2-yl-1H-imidazol-2-yl)benzamide] results in increased expression of SNX24 mRNA (PMID 27188386)
- [NOG protein co-treated with Vorinostat co-treated with dorsomorphin co-treated with 4-(5-benzo(1,3)dioxol-5-yl-4-pyridin-2-yl-1H-imidazol-2-yl)benzamide] results in increased expression of SOX10 mRNA (PMID 27188386)
- [NOG protein co-treated with Vorinostat co-treated with dorsomorphin co-treated with 4-(5-benzo(1,3)dioxol-5-yl-4-pyridin-2-yl-1H-imidazol-2-yl)benzamide] results in increased expression of SOX9 mRNA (PMID 27188386)
- [NOG protein co-treated with Vorinostat co-treated with dorsomorphin co-treated with 4-(5-benzo(1,3)dioxol-5-yl-4-pyridin-2-yl-1H-imidazol-2-yl)benzamide] results in increased expression of SP140L mRNA (PMID 27188386)
- [NOG protein co-treated with Vorinostat co-treated with dorsomorphin co-treated with 4-(5-benzo(1,3)dioxol-5-yl-4-pyridin-2-yl-1H-imidazol-2-yl)benzamide] results in increased expression of SP5 mRNA (PMID 27188386)
- [NOG protein co-treated with Vorinostat co-treated with dorsomorphin co-treated with 4-(5-benzo(1,3)dioxol-5-yl-4-pyridin-2-yl-1H-imidazol-2-yl)benzamide] results in increased expression of SPAG1 mRNA (PMID 27188386)
- [NOG protein co-treated with Vorinostat co-treated with dorsomorphin co-treated with 4-(5-benzo(1,3)dioxol-5-yl-4-pyridin-2-yl-1H-imidazol-2-yl)benzamide] results in increased expression of SPHK1 mRNA (PMID 27188386)
- [NOG protein co-treated with Vorinostat co-treated with dorsomorphin co-treated with 4-(5-benzo(1,3)dioxol-5-yl-4-pyridin-2-yl-1H-imidazol-2-yl)benzamide] results in increased expression of SPX mRNA (PMID 27188386)
- [NOG protein co-treated with Vorinostat co-treated with dorsomorphin co-treated with 4-(5-benzo(1,3)dioxol-5-yl-4-pyridin-2-yl-1H-imidazol-2-yl)benzamide] results in increased expression of SRPX mRNA (PMID 27188386)
- [NOG protein co-treated with Vorinostat co-treated with dorsomorphin co-treated with 4-(5-benzo(1,3)dioxol-5-yl-4-pyridin-2-yl-1H-imidazol-2-yl)benzamide] results in increased expression of SSUH2 mRNA (PMID 27188386)
- [NOG protein co-treated with Vorinostat co-treated with dorsomorphin co-treated with 4-(5-benzo(1,3)dioxol-5-yl-4-pyridin-2-yl-1H-imidazol-2-yl)benzamide] results in increased expression of ST14 mRNA (PMID 27188386)
- [NOG protein co-treated with Vorinostat co-treated with dorsomorphin co-treated with 4-(5-benzo(1,3)dioxol-5-yl-4-pyridin-2-yl-1H-imidazol-2-yl)benzamide] results in increased expression of STAT6 mRNA (PMID 27188386)
- [NOG protein co-treated with Vorinostat co-treated with dorsomorphin co-treated with 4-(5-benzo(1,3)dioxol-5-yl-4-pyridin-2-yl-1H-imidazol-2-yl)benzamide] results in increased expression of STEAP1 mRNA (PMID 27188386)
- [NOG protein co-treated with Vorinostat co-treated with dorsomorphin co-treated with 4-(5-benzo(1,3)dioxol-5-yl-4-pyridin-2-yl-1H-imidazol-2-yl)benzamide] results in increased expression of STMN2 mRNA (PMID 27188386)
- [NOG protein co-treated with Vorinostat co-treated with dorsomorphin co-treated with 4-(5-benzo(1,3)dioxol-5-yl-4-pyridin-2-yl-1H-imidazol-2-yl)benzamide] results in increased expression of STRA6 mRNA (PMID 27188386)
- [NOG protein co-treated with Vorinostat co-treated with dorsomorphin co-treated with 4-(5-benzo(1,3)dioxol-5-yl-4-pyridin-2-yl-1H-imidazol-2-yl)benzamide] results in increased expression of SULT1C2 mRNA (PMID 27188386)
- [NOG protein co-treated with Vorinostat co-treated with dorsomorphin co-treated with 4-(5-benzo(1,3)dioxol-5-yl-4-pyridin-2-yl-1H-imidazol-2-yl)benzamide] results in increased expression of SV2C mRNA (PMID 27188386)
- [NOG protein co-treated with Vorinostat co-treated with dorsomorphin co-treated with 4-(5-benzo(1,3)dioxol-5-yl-4-pyridin-2-yl-1H-imidazol-2-yl)benzamide] results in increased expression of SYT4 mRNA (PMID 27188386)
- [NOG protein co-treated with Vorinostat co-treated with dorsomorphin co-treated with 4-(5-benzo(1,3)dioxol-5-yl-4-pyridin-2-yl-1H-imidazol-2-yl)benzamide] results in increased expression of SYTL4 mRNA (PMID 27188386)
- [NOG protein co-treated with Vorinostat co-treated with dorsomorphin co-treated with 4-(5-benzo(1,3)dioxol-5-yl-4-pyridin-2-yl-1H-imidazol-2-yl)benzamide] results in increased expression of SYTL5 mRNA (PMID 27188386)
- [NOG protein co-treated with Vorinostat co-treated with dorsomorphin co-treated with 4-(5-benzo(1,3)dioxol-5-yl-4-pyridin-2-yl-1H-imidazol-2-yl)benzamide] results in increased expression of TAC1 mRNA (PMID 27188386)
- [NOG protein co-treated with Vorinostat co-treated with dorsomorphin co-treated with 4-(5-benzo(1,3)dioxol-5-yl-4-pyridin-2-yl-1H-imidazol-2-yl)benzamide] results in increased expression of TACSTD2 mRNA (PMID 27188386)
- [NOG protein co-treated with Vorinostat co-treated with dorsomorphin co-treated with 4-(5-benzo(1,3)dioxol-5-yl-4-pyridin-2-yl-1H-imidazol-2-yl)benzamide] results in increased expression of TAGLN2 mRNA (PMID 27188386)
- [NOG protein co-treated with Vorinostat co-treated with dorsomorphin co-treated with 4-(5-benzo(1,3)dioxol-5-yl-4-pyridin-2-yl-1H-imidazol-2-yl)benzamide] results in increased expression of TAGLN mRNA (PMID 27188386)
- [NOG protein co-treated with Vorinostat co-treated with dorsomorphin co-treated with 4-(5-benzo(1,3)dioxol-5-yl-4-pyridin-2-yl-1H-imidazol-2-yl)benzamide] results in increased expression of TAP1 mRNA (PMID 27188386)
- [NOG protein co-treated with Vorinostat co-treated with dorsomorphin co-treated with 4-(5-benzo(1,3)dioxol-5-yl-4-pyridin-2-yl-1H-imidazol-2-yl)benzamide] results in increased expression of TBX15 mRNA (PMID 27188386)
- [NOG protein co-treated with Vorinostat co-treated with dorsomorphin co-treated with 4-(5-benzo(1,3)dioxol-5-yl-4-pyridin-2-yl-1H-imidazol-2-yl)benzamide] results in increased expression of TBX2 mRNA (PMID 27188386)
- [NOG protein co-treated with Vorinostat co-treated with dorsomorphin co-treated with 4-(5-benzo(1,3)dioxol-5-yl-4-pyridin-2-yl-1H-imidazol-2-yl)benzamide] results in increased expression of TCERG1L mRNA (PMID 27188386)
- [NOG protein co-treated with Vorinostat co-treated with dorsomorphin co-treated with 4-(5-benzo(1,3)dioxol-5-yl-4-pyridin-2-yl-1H-imidazol-2-yl)benzamide] results in increased expression of TENT5C mRNA (PMID 27188386)
- [NOG protein co-treated with Vorinostat co-treated with dorsomorphin co-treated with 4-(5-benzo(1,3)dioxol-5-yl-4-pyridin-2-yl-1H-imidazol-2-yl)benzamide] results in increased expression of TES mRNA (PMID 27188386)
- [NOG protein co-treated with Vorinostat co-treated with dorsomorphin co-treated with 4-(5-benzo(1,3)dioxol-5-yl-4-pyridin-2-yl-1H-imidazol-2-yl)benzamide] results in increased expression of TEX9 mRNA (PMID 27188386)
- [NOG protein co-treated with Vorinostat co-treated with dorsomorphin co-treated with 4-(5-benzo(1,3)dioxol-5-yl-4-pyridin-2-yl-1H-imidazol-2-yl)benzamide] results in increased expression of TFAP2A-AS1 mRNA (PMID 27188386)
- [NOG protein co-treated with Vorinostat co-treated with dorsomorphin co-treated with 4-(5-benzo(1,3)dioxol-5-yl-4-pyridin-2-yl-1H-imidazol-2-yl)benzamide] results in increased expression of TFAP2A mRNA (PMID 27188386)
- [NOG protein co-treated with Vorinostat co-treated with dorsomorphin co-treated with 4-(5-benzo(1,3)dioxol-5-yl-4-pyridin-2-yl-1H-imidazol-2-yl)benzamide] results in increased expression of TFAP2B mRNA (PMID 27188386)
- [NOG protein co-treated with Vorinostat co-treated with dorsomorphin co-treated with 4-(5-benzo(1,3)dioxol-5-yl-4-pyridin-2-yl-1H-imidazol-2-yl)benzamide] results in increased expression of TFAP2C mRNA (PMID 27188386)
- [NOG protein co-treated with Vorinostat co-treated with dorsomorphin co-treated with 4-(5-benzo(1,3)dioxol-5-yl-4-pyridin-2-yl-1H-imidazol-2-yl)benzamide] results in increased expression of TFPI2 mRNA (PMID 27188386)
- [NOG protein co-treated with Vorinostat co-treated with dorsomorphin co-treated with 4-(5-benzo(1,3)dioxol-5-yl-4-pyridin-2-yl-1H-imidazol-2-yl)benzamide] results in increased expression of TFPI mRNA (PMID 27188386)
- [NOG protein co-treated with Vorinostat co-treated with dorsomorphin co-treated with 4-(5-benzo(1,3)dioxol-5-yl-4-pyridin-2-yl-1H-imidazol-2-yl)benzamide] results in increased expression of THEM4 mRNA (PMID 27188386)
- [NOG protein co-treated with Vorinostat co-treated with dorsomorphin co-treated with 4-(5-benzo(1,3)dioxol-5-yl-4-pyridin-2-yl-1H-imidazol-2-yl)benzamide] results in increased expression of TMC5 mRNA (PMID 27188386)
- [NOG protein co-treated with Vorinostat co-treated with dorsomorphin co-treated with 4-(5-benzo(1,3)dioxol-5-yl-4-pyridin-2-yl-1H-imidazol-2-yl)benzamide] results in increased expression of TMEFF2 mRNA (PMID 27188386)
- [NOG protein co-treated with Vorinostat co-treated with dorsomorphin co-treated with 4-(5-benzo(1,3)dioxol-5-yl-4-pyridin-2-yl-1H-imidazol-2-yl)benzamide] results in increased expression of TMEM144 mRNA (PMID 27188386)
- [NOG protein co-treated with Vorinostat co-treated with dorsomorphin co-treated with 4-(5-benzo(1,3)dioxol-5-yl-4-pyridin-2-yl-1H-imidazol-2-yl)benzamide] results in increased expression of TMEM64 mRNA (PMID 27188386)
- [NOG protein co-treated with Vorinostat co-treated with dorsomorphin co-treated with 4-(5-benzo(1,3)dioxol-5-yl-4-pyridin-2-yl-1H-imidazol-2-yl)benzamide] results in increased expression of TNFRSF11B mRNA (PMID 27188386)
- [NOG protein co-treated with Vorinostat co-treated with dorsomorphin co-treated with 4-(5-benzo(1,3)dioxol-5-yl-4-pyridin-2-yl-1H-imidazol-2-yl)benzamide] results in increased expression of TNFRSF12A mRNA (PMID 27188386)
- [NOG protein co-treated with Vorinostat co-treated with dorsomorphin co-treated with 4-(5-benzo(1,3)dioxol-5-yl-4-pyridin-2-yl-1H-imidazol-2-yl)benzamide] results in increased expression of TNFSF11 mRNA (PMID 27188386)
- [NOG protein co-treated with Vorinostat co-treated with dorsomorphin co-treated with 4-(5-benzo(1,3)dioxol-5-yl-4-pyridin-2-yl-1H-imidazol-2-yl)benzamide] results in increased expression of TNIK mRNA (PMID 27188386)
- [NOG protein co-treated with Vorinostat co-treated with dorsomorphin co-treated with 4-(5-benzo(1,3)dioxol-5-yl-4-pyridin-2-yl-1H-imidazol-2-yl)benzamide] results in increased expression of TNNC1 mRNA (PMID 27188386)
- [NOG protein co-treated with Vorinostat co-treated with dorsomorphin co-treated with 4-(5-benzo(1,3)dioxol-5-yl-4-pyridin-2-yl-1H-imidazol-2-yl)benzamide] results in increased expression of TNN mRNA (PMID 27188386)
- [NOG protein co-treated with Vorinostat co-treated with dorsomorphin co-treated with 4-(5-benzo(1,3)dioxol-5-yl-4-pyridin-2-yl-1H-imidazol-2-yl)benzamide] results in increased expression of TOX mRNA (PMID 27188386)
- [NOG protein co-treated with Vorinostat co-treated with dorsomorphin co-treated with 4-(5-benzo(1,3)dioxol-5-yl-4-pyridin-2-yl-1H-imidazol-2-yl)benzamide] results in increased expression of TPD52L1 mRNA (PMID 27188386)
- [NOG protein co-treated with Vorinostat co-treated with dorsomorphin co-treated with 4-(5-benzo(1,3)dioxol-5-yl-4-pyridin-2-yl-1H-imidazol-2-yl)benzamide] results in increased expression of TRABD2B mRNA (PMID 27188386)
- [NOG protein co-treated with Vorinostat co-treated with dorsomorphin co-treated with 4-(5-benzo(1,3)dioxol-5-yl-4-pyridin-2-yl-1H-imidazol-2-yl)benzamide] results in increased expression of TRIM14 mRNA (PMID 27188386)
- [NOG protein co-treated with Vorinostat co-treated with dorsomorphin co-treated with 4-(5-benzo(1,3)dioxol-5-yl-4-pyridin-2-yl-1H-imidazol-2-yl)benzamide] results in increased expression of TRIM2 mRNA (PMID 27188386)
- [NOG protein co-treated with Vorinostat co-treated with dorsomorphin co-treated with 4-(5-benzo(1,3)dioxol-5-yl-4-pyridin-2-yl-1H-imidazol-2-yl)benzamide] results in increased expression of TRIM38 mRNA (PMID 27188386)
- [NOG protein co-treated with Vorinostat co-treated with dorsomorphin co-treated with 4-(5-benzo(1,3)dioxol-5-yl-4-pyridin-2-yl-1H-imidazol-2-yl)benzamide] results in increased expression of TRIM9 mRNA (PMID 27188386)
- [NOG protein co-treated with Vorinostat co-treated with dorsomorphin co-treated with 4-(5-benzo(1,3)dioxol-5-yl-4-pyridin-2-yl-1H-imidazol-2-yl)benzamide] results in increased expression of TRNP1 mRNA (PMID 27188386)
- [NOG protein co-treated with Vorinostat co-treated with dorsomorphin co-treated with 4-(5-benzo(1,3)dioxol-5-yl-4-pyridin-2-yl-1H-imidazol-2-yl)benzamide] results in increased expression of TRPM3 mRNA (PMID 27188386)
- [NOG protein co-treated with Vorinostat co-treated with dorsomorphin co-treated with 4-(5-benzo(1,3)dioxol-5-yl-4-pyridin-2-yl-1H-imidazol-2-yl)benzamide] results in increased expression of TRPS1 mRNA (PMID 27188386)
- [NOG protein co-treated with Vorinostat co-treated with dorsomorphin co-treated with 4-(5-benzo(1,3)dioxol-5-yl-4-pyridin-2-yl-1H-imidazol-2-yl)benzamide] results in increased expression of TSHR mRNA (PMID 27188386)
- [NOG protein co-treated with Vorinostat co-treated with dorsomorphin co-treated with 4-(5-benzo(1,3)dioxol-5-yl-4-pyridin-2-yl-1H-imidazol-2-yl)benzamide] results in increased expression of TYRP1 mRNA (PMID 27188386)
- [NOG protein co-treated with Vorinostat co-treated with dorsomorphin co-treated with 4-(5-benzo(1,3)dioxol-5-yl-4-pyridin-2-yl-1H-imidazol-2-yl)benzamide] results in increased expression of UBASH3B mRNA (PMID 27188386)
- [NOG protein co-treated with Vorinostat co-treated with dorsomorphin co-treated with 4-(5-benzo(1,3)dioxol-5-yl-4-pyridin-2-yl-1H-imidazol-2-yl)benzamide] results in increased expression of UGT2B28 mRNA (PMID 27188386)
- [NOG protein co-treated with Vorinostat co-treated with dorsomorphin co-treated with 4-(5-benzo(1,3)dioxol-5-yl-4-pyridin-2-yl-1H-imidazol-2-yl)benzamide] results in increased expression of UGT8 mRNA (PMID 27188386)
- [NOG protein co-treated with Vorinostat co-treated with dorsomorphin co-treated with 4-(5-benzo(1,3)dioxol-5-yl-4-pyridin-2-yl-1H-imidazol-2-yl)benzamide] results in increased expression of UNC5C mRNA (PMID 27188386)
- [NOG protein co-treated with Vorinostat co-treated with dorsomorphin co-treated with 4-(5-benzo(1,3)dioxol-5-yl-4-pyridin-2-yl-1H-imidazol-2-yl)benzamide] results in increased expression of UNC80 mRNA (PMID 27188386)
- [NOG protein co-treated with Vorinostat co-treated with dorsomorphin co-treated with 4-(5-benzo(1,3)dioxol-5-yl-4-pyridin-2-yl-1H-imidazol-2-yl)benzamide] results in increased expression of USP28 mRNA (PMID 27188386)
- [NOG protein co-treated with Vorinostat co-treated with dorsomorphin co-treated with 4-(5-benzo(1,3)dioxol-5-yl-4-pyridin-2-yl-1H-imidazol-2-yl)benzamide] results in increased expression of USP43 mRNA (PMID 27188386)
- [NOG protein co-treated with Vorinostat co-treated with dorsomorphin co-treated with 4-(5-benzo(1,3)dioxol-5-yl-4-pyridin-2-yl-1H-imidazol-2-yl)benzamide] results in increased expression of VAMP8 mRNA (PMID 27188386)
- [NOG protein co-treated with Vorinostat co-treated with dorsomorphin co-treated with 4-(5-benzo(1,3)dioxol-5-yl-4-pyridin-2-yl-1H-imidazol-2-yl)benzamide] results in increased expression of VASH2 mRNA (PMID 27188386)
- [NOG protein co-treated with Vorinostat co-treated with dorsomorphin co-treated with 4-(5-benzo(1,3)dioxol-5-yl-4-pyridin-2-yl-1H-imidazol-2-yl)benzamide] results in increased expression of VAV3 mRNA (PMID 27188386)
- [NOG protein co-treated with Vorinostat co-treated with dorsomorphin co-treated with 4-(5-benzo(1,3)dioxol-5-yl-4-pyridin-2-yl-1H-imidazol-2-yl)benzamide] results in increased expression of VEGFC mRNA (PMID 27188386)
- [NOG protein co-treated with Vorinostat co-treated with dorsomorphin co-treated with 4-(5-benzo(1,3)dioxol-5-yl-4-pyridin-2-yl-1H-imidazol-2-yl)benzamide] results in increased expression of VGLL1 mRNA (PMID 27188386)
- [NOG protein co-treated with Vorinostat co-treated with dorsomorphin co-treated with 4-(5-benzo(1,3)dioxol-5-yl-4-pyridin-2-yl-1H-imidazol-2-yl)benzamide] results in increased expression of WDR72 mRNA (PMID 27188386)
- [NOG protein co-treated with Vorinostat co-treated with dorsomorphin co-treated with 4-(5-benzo(1,3)dioxol-5-yl-4-pyridin-2-yl-1H-imidazol-2-yl)benzamide] results in increased expression of WNT4 mRNA (PMID 27188386)
- [NOG protein co-treated with Vorinostat co-treated with dorsomorphin co-treated with 4-(5-benzo(1,3)dioxol-5-yl-4-pyridin-2-yl-1H-imidazol-2-yl)benzamide] results in increased expression of WWTR1 mRNA (PMID 27188386)
- [NOG protein co-treated with Vorinostat co-treated with dorsomorphin co-treated with 4-(5-benzo(1,3)dioxol-5-yl-4-pyridin-2-yl-1H-imidazol-2-yl)benzamide] results in increased expression of ZFP42 mRNA (PMID 27188386)
- [NOG protein co-treated with Vorinostat co-treated with dorsomorphin co-treated with 4-(5-benzo(1,3)dioxol-5-yl-4-pyridin-2-yl-1H-imidazol-2-yl)benzamide] results in increased expression of ZHX2 mRNA (PMID 27188386)
- [NOG protein co-treated with Vorinostat co-treated with dorsomorphin co-treated with 4-(5-benzo(1,3)dioxol-5-yl-4-pyridin-2-yl-1H-imidazol-2-yl)benzamide] results in increased expression of ZIC1 mRNA (PMID 27188386)
- [NOG protein co-treated with Vorinostat co-treated with dorsomorphin co-treated with 4-(5-benzo(1,3)dioxol-5-yl-4-pyridin-2-yl-1H-imidazol-2-yl)benzamide] results in increased expression of ZIC3 mRNA (PMID 27188386)
- [NOG protein co-treated with Vorinostat co-treated with dorsomorphin co-treated with 4-(5-benzo(1,3)dioxol-5-yl-4-pyridin-2-yl-1H-imidazol-2-yl)benzamide] results in increased expression of ZNF396 mRNA (PMID 27188386)
- [NOG protein co-treated with Vorinostat co-treated with dorsomorphin co-treated with 4-(5-benzo(1,3)dioxol-5-yl-4-pyridin-2-yl-1H-imidazol-2-yl)benzamide] results in increased expression of ZNF485 mRNA (PMID 27188386)
- [NOG protein co-treated with Vorinostat co-treated with dorsomorphin co-treated with 4-(5-benzo(1,3)dioxol-5-yl-4-pyridin-2-yl-1H-imidazol-2-yl)benzamide] results in increased expression of ZNF703 mRNA (PMID 27188386)
- Vorinostat inhibits the reaction [Lipopolysaccharides results in increased expression of NOS2 mRNA] (PMID 20421217)
- [Bortezomib co-treated with Vorinostat] results in increased degradation of PARP1 protein (PMID 12893773)
- [(+)-JQ1 compound co-treated with Vorinostat] results in increased cleavage of PARP1 protein (PMID 26390243)
- [Vorinostat co-treated with Resveratrol] results in increased cleavage of PARP1 protein (PMID 22923501)
- Vorinostat promotes the reaction [TNF protein results in increased cleavage of PARP1 protein] (PMID 16377638)
- [Vorinostat co-treated with Isotretinoin] results in increased expression of PCDH1 mRNA (PMID 18769122)
- [Decitabine co-treated with Vorinostat] affects the expression of PDE4B mRNA (PMID 17330099)
- Vorinostat inhibits the reaction [Oxygen deficiency results in increased expression of PDK1 protein] (PMID 26305601)
- Vorinostat inhibits the reaction [Promegestone results in increased activity of PGR protein] (PMID 30818834)
- [Vorinostat co-treated with Isotretinoin] results in increased expression of PHLDA1 mRNA (PMID 18769122)
- [Bortezomib co-treated with Vorinostat] results in increased expression of PMAIP1 protein (PMID 18641367)
- TNFSF10 protein promotes the reaction [Vorinostat results in increased expression of PMAIP1 mRNA] (PMID 19509267)
- TNFSF10 protein promotes the reaction [Vorinostat results in increased expression of PMAIP1 protein] (PMID 19509267)
- [Vorinostat co-treated with Arsenic Trioxide] results in decreased expression of PML protein mutant form (PMID 27189198)
- Vorinostat promotes the reaction [PML protein binds to SP100 protein] (PMID 19631782)
- Vorinostat promotes the reaction [PML protein binds to SUMO1 protein] (PMID 19631782)
- Vorinostat promotes the reaction [PML protein binds to TP53 protein] (PMID 19631782)
- [Decitabine co-treated with Vorinostat] affects the expression of PSIP1 mRNA (PMID 17330099)
- [Tetrachlorodibenzodioxin co-treated with Vorinostat] results in decreased expression of PTGS2 mRNA (PMID 39580082)
- Vorinostat inhibits the reaction [TNF protein promotes the reaction [RELA protein binds to PTGS2 promoter]] (PMID 16377638)
- Vorinostat inhibits the reaction [TNF protein results in increased expression of PTGS2 mRNA] (PMID 16377638)
- Vorinostat inhibits the reaction [TNF protein results in increased expression of PTGS2 protein] (PMID 16377638)
- [Decitabine co-treated with Vorinostat] affects the expression of PXDN mRNA (PMID 17330099)
- [17-(dimethylaminoethylamino)-17-demethoxygeldanamycin co-treated with Vorinostat] results in decreased expression of RAF1 protein (PMID 19440035)
- [Bortezomib co-treated with Vorinostat] results in decreased expression of RAF1 protein (PMID 12893773)
- Decitabine promotes the reaction [Vorinostat results in increased expression of RARA mRNA] (PMID 17417771)
- [Vorinostat co-treated with Arsenic Trioxide] results in decreased expression of RARA protein mutant form (PMID 27189198)
- [Tretinoin co-treated with Vorinostat] results in increased expression of RARB mRNA alternative form (PMID 16832676)
- [Bortezomib co-treated with Vorinostat] results in increased degradation of RB1 protein (PMID 12893773)
- Vorinostat results in decreased phosphorylation of and results in increased cleavage of RB1 protein (PMID 10597302)
- 3-(4-methylphenylsulfonyl)-2-propenenitrile inhibits the reaction [Vorinostat affects the localization of RELA protein] (PMID 15964800)
- BAY 11-7085 inhibits the reaction [Vorinostat affects the localization of RELA protein] (PMID 15300209)
- Resveratrol inhibits the reaction [Vorinostat results in increased activity of and results in decreased acetylation of RELA protein] (PMID 22923501)
- [Vorinostat co-treated with TNFSF10 protein] results in decreased activity of RELA protein (PMID 19643600)
- [Vorinostat co-treated with TNFSF10 protein] results in decreased expression of RELA protein (PMID 19643600)
- [Vorinostat co-treated with TNFSF10 protein] results in decreased expression of RELA protein modified form (PMID 19643600)
- Vorinostat inhibits the reaction [Lipopolysaccharides affects the localization of RELA protein] (PMID 20421217)
- Vorinostat inhibits the reaction [TNF protein affects the localization of RELA protein] (PMID 16377638)
- Vorinostat inhibits the reaction [TNF protein results in increased activity of RELA protein] (PMID 16377638)
- Vorinostat inhibits the reaction [TNF protein results in increased expression of RELA mRNA] (PMID 16377638)
- Vorinostat inhibits the reaction [TNF protein results in increased phosphorylation of RELA protein] (PMID 16377638)
- Vorinostat results in increased acetylation of and affects the localization of RELA protein (PMID 15964800)
- Vorinostat results in increased activity of and results in decreased acetylation of RELA protein (PMID 22923501)
- [Decitabine co-treated with Vorinostat] affects the expression of RGS2 mRNA (PMID 17330099)
- benzyloxycarbonyl-valyl-alanyl-aspartic acid analog inhibits the reaction [[Vorinostat co-treated with TNFSF10 protein] affects the localization of RIPK1 protein] (PMID 19643600)
- [Vorinostat co-treated with TNFSF10 protein] affects the localization of RIPK1 protein (PMID 19643600)
- [Decitabine co-treated with Vorinostat] affects the expression of S100A10 mRNA (PMID 17330099)
- [Decitabine co-treated with Vorinostat] affects the expression of SGK1 mRNA (PMID 17330099)
- SLC39A6 mutant form results in decreased susceptibility to Vorinostat (PMID 19887557)
- TSHB protein promotes the reaction [[Vemurafenib co-treated with Vorinostat] results in increased expression of SLC5A5 protein] (PMID 26751190)
- [Vemurafenib co-treated with Vorinostat] results in increased expression of SLC5A5 protein (PMID 26751190)
- Vorinostat affects the reaction [[TSHB protein co-treated with Vemurafenib] affects the expression of SLC5A5 mRNA] (PMID 26751190)
- [Vorinostat co-treated with Sorafenib] promotes the reaction [SMPD1 protein results in increased abundance of Ceramides] (PMID 18787411)
- [Decitabine co-treated with Vorinostat] affects the expression of SVIL mRNA (PMID 17330099)
- [Decitabine co-treated with Vorinostat] affects the expression of SYNGR1 mRNA (PMID 17330099)
- [Decitabine co-treated with Vorinostat] affects the expression of TCEA2 mRNA (PMID 17330099)
- Vorinostat affects the reaction [[TSHB protein co-treated with Vemurafenib] affects the expression of TG mRNA] (PMID 26751190)
- Vorinostat binds to and results in decreased activity of THRA protein (PMID 25752796)
- Vorinostat inhibits the reaction [TNF protein results in increased activity of TNFRSF1A protein] (PMID 16377638)
- Vorinostat inhibits the reaction [TNF protein results in increased activity of TRADD protein] (PMID 16377638)
- Vorinostat inhibits the reaction [TNF protein results in increased activity of TRAF2 protein] (PMID 16377638)
- Vorinostat inhibits the reaction [TNF protein results in increased expression of TRAF1 protein] (PMID 16377638)
- Vorinostat inhibits the reaction [TNF protein results in increased expression of VEGFA protein] (PMID 16377638)
- Vorinostat inhibits the reaction [TNF protein results in increased expression of XIAP protein] (PMID 16377638)
